Regulated entity: ARNTL
Type: protein
Organism: Homo sapiens
Identifier: O00327
Protein name: Basic helix-loop-helix ARNT-like protein 1

Curated causal relations that act on it:
- PPARA (Peroxisome proliferator-activated receptor alpha) increases the expression of ARNTL by transcriptional regulation.
  Evidence (PMID 16556735; Mus musculus): We demonstrate that PPARalpha plays a specific role in the peripheral circadian control because it is required to maintain the circadian rhythm of the master clock gene brain and muscle Arnt-like protein 1 (bmal1) in vivo. This regulation occurs via a direct binding of PPARalpha on a potential PPARalpha response element located in the bmal1 promoter. Reversely, BMAL1 is an upstream regulator of PPARalpha gene expression.
- PPARG (Peroxisome proliferator-activated receptor gamma) increases the expression of ARNTL by transcriptional regulation.
  Evidence (PMID 19041764; Mus musculus): Rosiglitazone treatment induced aortic expression of Bmal1 mRNA, and ChIP and promoter assays revealed that Bmal1 is a direct PPARgamma target gene. These studies have uncovered a role for vascular PPARgamma as a peripheral factor participating in regulation of cardiovascular rhythms.
- PPARGC1A (Peroxisome proliferator-activated receptor gamma coactivator 1-alpha) increases the expression of ARNTL by transcriptional regulation.
  Evidence (PMID 17476214; Homo sapiens): Transcriptional coactivator PGC-1α integrates the mammalian clock and energy metabolism. Here we show that PGC-1alpha (Ppargc1a), a transcriptional coactivator that regulates energy metabolism, is rhythmically expressed in the liver and skeletal muscle of mice. PGC-1alpha stimulates the expression of clock genes, notably Bmal1 (Arntl) and Rev-erbalpha (Nr1d1), through coactivation of the ROR family of orphan nuclear receptors.
- RAI1 (Retinoic acid-induced protein 1) increases the expression of ARNTL by transcriptional regulation (indirect).
  Evidence (PMID 22578325; Mus musculus): Data further show that haploinsufficiency of RAI1 and Rai1 in SMS fibroblasts and the mouse hypothalamus, respectively, results in the transcriptional dysregulation of the circadian clock and causes altered expression and regulation of multiple circadian genes, including PER2, PER3, CRY1, BMAL1, and others.
- RORA (Nuclear receptor ROR-alpha) increases the expression of ARNTL by transcriptional regulation.
  Evidence (PMID 24737872; Homo sapiens): As RORs function as transcriptional activators and their expression correlates with histone acetylation and chromatin accessibility, RORs are thought to function as positive regulators of Bmal1 expression at its peak levels, whereas REV-ERBs block ROR and negatively regulate Bmal1 at the trough of its expression.
  Evidence (PMID 20817722; Homo sapiens): Direct Regulation of the NPAS2 Promoter by RORα and REV-ERBα. it appears in the context of the NPAS2 promoter RORα functions as a transcriptional activator, but REV-ERBα may only function as an inhibitor of RORα activity by blocking binding.
- RORB (Nuclear receptor ROR-beta) increases the expression of ARNTL by transcriptional regulation.
  Evidence (PMID 18418469; Homo sapiens): RORβ and RORγ are also able to induce Bmal1 activity; however, RORα4 appears the most effective in inducing this activity. The ROREs in the Bmal1 promoter also bind ROR receptors. Overexpression of RORα1 and RORα4 induces Bmal1-promoter activity by interacting with these ROREs
  Evidence (PMID 24737872; Homo sapiens): As RORs function as transcriptional activators and their expression correlates with histone acetylation and chromatin accessibility, RORs are thought to function as positive regulators of Bmal1 expression at its peak levels, whereas REV-ERBs block ROR and negatively regulate Bmal1 at the trough of its expression.
- RORC (Nuclear receptor ROR-gamma) increases the expression of ARNTL by transcriptional regulation.
  Evidence (PMID 24737872; Homo sapiens): As RORs function as transcriptional activators and their expression correlates with histone acetylation and chromatin accessibility, RORs are thought to function as positive regulators of Bmal1 expression at its peak levels, whereas REV-ERBs block ROR and negatively regulate Bmal1 at the trough of its expression.
- AKT2 (RAC-beta serine/threonine-protein kinase) down-regulates the activity of ARNTL by phosphorylation.
  Evidence (PMID 27576939; Homo sapiens): Consistent with mass spectrometry results, constitutive active Akt2 (Akt2-CA) induced wild-type (WT) Bmal1 protein phosphorylation, which was abolished by a serine to alanine mutation at Ser42 residue (S42A) but not a S422A/S513A double mutation, as shown by immunoblot assay with phospho-Akt substrate antiserum ( xref ). In line with the in vivo results, overexpression of Akt2-CA strikingly lowered Bmal1 protein abundance in the nucleus in primary hepatocytes (XREF_FIG and XREF_SUPPLEMENTARY).
- GSK3B (Glycogen synthase kinase-3 beta) down-regulates ARNTL by phosphorylation at Thr21 (DFMSPGPtDLLSSSL), Ser17 (STISDFMsPGPTDLL).
  Evidence (PMID 20049328; Homo sapiens): Gsk3beta phosphorylates bmal1 specifically on ser 17 and thr 21 and primes it for ubiquitylation. In the absence of gsk3beta-mediated phosphorylation, bmal1 becomes stabilized and bmal1 dependent circadian gene expression is dampened.
- NR1D1 (Nuclear receptor subfamily 1 group D member 1) represses the expression of ARNTL by transcriptional regulation.
  Evidence (PMID 21881539; Homo sapiens): Concomitant attenuation of NR1D1 downregulation (-2.4-fold compared with -4.1-fold in placebo; P=0.04), a transcriptional repressor of ARNTL, supported the view that ramipril might modulate glucose homeostasis pathways involving the NR1D1 ARNTL axis.
  Evidence (PMID 24577401; Homo sapiens): A retinoic acid receptor-related orphan receptor (ROR) response element within the BMAL1 promoter is responsive to both ROR and REV-ERB (encoded by the genes NR1D1 and NR1D2); ROR activates the transcription of BMAL1, whereas REV-ERB suppresses its transcription.
  Evidence (PMID 20817722; Homo sapiens): In this study, we found that NPAS2, like BMAL1, is a direct target gene of RORα and REV-ERBα. it appears in the context of the NPAS2 promoter RORα functions as a transcriptional activator, but REV-ERBα may only function as an inhibitor of RORα activity by blocking binding.
- NR1D2 (Nuclear receptor subfamily 1 group D member 2) represses the expression of ARNTL by transcriptional regulation.
  Evidence (PMID 24577401; Homo sapiens): A retinoic acid receptor-related orphan receptor (ROR) response element within the BMAL1 promoter is responsive to both ROR and REV-ERB (encoded by the genes NR1D1 and NR1D2); ROR activates the transcription of BMAL1, whereas REV-ERB suppresses its transcription.
- TOP1 (DNA topoisomerase 1) represses the expression of ARNTL by transcriptional regulation.
  Evidence (PMID 22904072; Mus musculus, NIH-3T3 cell): We examined the mechanism of topoisomerase I (Top1) to understand the role of the unique chromatin structure in Bmal1 gene regulation. Promoter assays showed that the Top1-binding site is required for transcriptional suppression and that it functions cooperatively with the distal RORE, supporting that Bmal1 transcription is upregulated by Top1 inhibition.